KMUP 1
Homo sapiens, Comparative Toxicogenomics Database, MeSH C439304

KMUP 1 results in increased expression of protein:
- BCL2, BDNF, GUCY1A1, NOS1, PRKG1 (PMID 19962417)

KMUP 1 results in increased phosphorylation of protein:
- AKT1, CREB1 (PMID 19962417)

KMUP 1 results in decreased expression of protein:
- PDE5A (PMID 19962417)

Interactions in context:
- 2-(4-morpholinyl)-8-phenyl-4H-1-benzopyran-4-one inhibits the reaction [KMUP 1 results in increased phosphorylation of AKT1 protein] (PMID 19962417)
- staurosporine aglycone inhibits the reaction [KMUP 1 results in increased phosphorylation of AKT1 protein] (PMID 19962417)
- 2-(4-morpholinyl)-8-phenyl-4H-1-benzopyran-4-one inhibits the reaction [KMUP 1 results in increased phosphorylation of CREB1 protein] (PMID 19962417)
- staurosporine aglycone inhibits the reaction [KMUP 1 results in increased phosphorylation of CREB1 protein] (PMID 19962417)
